Atovaquone - effect of drug on gene transcription

Organism: Plasmodium falciparum 3D7
Source: Malaria Parasite Metabolic Pathways (MPMP)

Category: Drug > Mode of action

Roles in the map and the genes that fill them:
- PF3D7_0622300: vacuolar transporter chaperone, putative
- PF3D7_0936500
- PF3D7_1253200: hypothetical protein
- PF3D7_1135000: PQ-loop repeat-containing protein
- PF3D7_0610300
- PF3D7_0604200
- PF3D7_1034700: ADP-ribosylation factor, putative
- PF3D7_0414200: calmodulin-like protein
- PF3D7_0702700
- PF3D7_0706800
- PF3D7_1417400
- PF3D7_0416600: prohibitin-like protein phbl, putative
- PF3D7_1478900
- PF3D7_1253800: Plasmodium exported protein (PHISTa), unknown function
- PF3D7_0833200: rifin PIR protein
- PF3D7_0707000
- PF3D7_0528400
- PF3D7_0211000: ncRNA
- PF3D7_0725700
- PF3D7_1474100: ribosomal protein L20, mitochondrial, putative
- PF3D7_0102300
- PF3D7_0917900: PfHsp70-2
- PF3D7_0300800: rifin PIR protein
- PF3D7_1372800: stevor PIR protein
- PF3D7_0832200: Plasmodium exported protein (PHISTa-like), unknown function
- PF3D7_1463500: fam-a protein
- PF3D7_0715500: ATP synthase subunit epsilon, mitochondrial, putative
- PF3D7_0201400: Plasmodium exported protein (hyp10), unknown function
- PF3D7_0112900
- PF3D7_1453600
- PF3D7_0202200: EMP1-trafficking protein
- PF3D7_0714700
- PF3D7_1123700: ribosomal protein l37, mitochondrial, putative
- PF3D7_1120900: heat shock factor-binding protein 1
- PF3D7_1037000: DNA polymerase zeta catalytic subunit, putative
- PF3D7_1022900: COX13 CDGSH iron-sulfur domain-containing protein, putative
- PF3D7_1138100: ubiquitin-related modifier 1, putative
- PF3D7_1455400: hemolysin III
- PF3D7_1441700: mitochondrial inner membrane protease atp23, putative
- PF3D7_0831900
- PF3D7_0201800: knob associated heat shock protein 40
- PF3D7_1359800: ADP-ribosylation factor, putative
- PF3D7_1252600
- PF3D7_0832900: stevor PIR protein
- PF3D7_0208900: 6-cysteine protein
- PF3D7_1101900
- PF3D7_0221900
- PF3D7_0421600
- PF3D7_1036300: merozoite surface protein
- PF3D7_1340000
- PF3D7_1254200: rifin
- PF3D7_0600800
- PF3D7_0601400
- PF3D7_1373300: PIR protein rifin
- PF3D7_0732100
- PF3D7_1373100: PIR protein rifin
- PF3D7_1034300: thioredoxin-like associated protein 2, putative
- PF3D7_0114700: rifin PIR protein
- PF3D7_0601700
- PF3D7_0401300: rifin
- PF3D7_1400100
- PF3D7_0402700
- PF3D7_1149700: Plasmodium exported protein (PHISTa), unknown function
- PF3D7_0104700: apicomplexan amino acid transporter apiat9, putative
- PF3D7_1240600
- PF3D7_0815900: dihydrolipoyl dehydrogenase, apicoplast
- PF3D7_1150300: rifin
- PF3D7_0115700: erythrocyte membrane protein 1, PfEMP1
- PF3D7_0712500
- PF3D7_0223500: erythrocyte membrane protein 1, PfEMP1
- PF3D7_0731900
- PF3D7_0823400: alpha/beta hydrolase, putative
- PF3D7_0403000
- PF3D7_0221500
- PF3D7_0221000
- PF3D7_0425600
- PF3D7_1040400: rifin
- PF3D7_1000100: erythrocyte membrane protein 1, PfEMP1
- PF3D7_0425300
- PF3D7_0304000
- PF3D7_1035600: merozoite surface protein
- PF3D7_0207900: serine repeat antigen 2
- PF3D7_0700200: PIR protein rifin
- PF3D7_0312900: hypothetical protein
- PF3D7_1039400
- PF3D7_0305800: P-loop containing nucleoside triphosphate hydrolase, putative
- PF3D7_0900800
- PF3D7_0315200
- PF3D7_1211100: HSP20-like chaperone
- PF3D7_0901600: PIR protein stevor
- PF3D7_0901100: rifin
- PF3D7_0616500
- PF3D7_0808800: PIR protein rifin
- PF3D7_1479600: PIR protein rifin
- PF3D7_0832800
- PF3D7_1400800
- PF3D7_1219200
- PF3D7_0402800
- PF3D7_1240200
- PF3D7_0413300: rifin
- PF3D7_1039100
- PF3D7_1041300: erythrocyte membrane protein 1, PfEMP1
- PF3D7_0100800
- PF3D7_0712800: erythrocyte membrane protein 1, PfEMP1
- PF3D7_0400900: rifin
- PF3D7_1367800: secreted ookinete protein, putative
- PF3D7_0832600: stevor PIR protein
- PF3D7_0421100: erythrocyte membrane protein 1, PfEMP1
- PF3D7_1240700
- PF3D7_0324500: rifin
- PF3D7_0700800: Pfmc-2TM Maurer's cleft two transmembrane protein
- PF3D7_1254300: PIR protein stevor
